Organism: Homo sapiens
Source: DIANA-TarBase

Experimentally supported targets (45):
- ACTB (actin beta)
- APEX1 (apurinic/apyrimidinic endodeoxyribonuclease 1)
- BAG6 (BAG cochaperone 6)
- BRD2 (bromodomain containing 2)
- CCND1 (cyclin D1)
- CFL1 (cofilin 1)
- CHAC1 (ChaC glutathione specific gamma-glutamylcyclotransferase 1)
- CRADD (CARD and death domain containing adaptor protein)
- CYB5R3 (cytochrome b5 reductase 3)
- EIF4G1 (eukaryotic translation initiation factor 4 gamma 1)
- EIF5A (eukaryotic translation initiation factor 5A)
- EWSR1 (EWS RNA binding protein 1)
- FSCN1 (fascin actin-bundling protein 1)
- FSTL1 (follistatin like 1)
- GLIPR1 (GLI pathogenesis related 1)
- H2BC17 (H2B clustered histone 17)
- HEG1 (heart development protein with EGF like domains 1)
- HUWE1 (HECT, UBA and WWE domain containing E3 ubiquitin protein ligase 1)
- LRPAP1 (LDL receptor related protein associated protein 1)
- LTBP4 (latent transforming growth factor beta binding protein 4)
- MAP4 (microtubule associated protein 4)
- MAPKAPK2 (MAPK activated protein kinase 2)
- MFF (mitochondrial fission factor)
- MGST1 (microsomal glutathione S-transferase 1)
- MLLT1 (MLLT1 super elongation complex subunit)
- OAZ1 (ornithine decarboxylase antizyme 1)
- POLD2 (DNA polymerase delta 2, accessory subunit)
- PPP1R18 (protein phosphatase 1 regulatory subunit 18)
- PREX1 (phosphatidylinositol-3,4,5-trisphosphate dependent Rac exchange factor 1)
- PRPF8 (pre-mRNA processing factor 8)
- PRRX1 (paired related homeobox 1)
- PSMD7 (proteasome 26S subunit, non-ATPase 7)
- RPS2 (ribosomal protein S2)
- SAP130 (Sin3A associated protein 130)
- SERPINE1 (serpin family E member 1)
- SERPINH1 (serpin family H member 1)
- SLC7A14 (solute carrier family 7 member 14)
- SNX30 (sorting nexin family member 30)
- SOX12 (SRY-box transcription factor 12)
- STC1 (stanniocalcin 1)
- TOR1AIP1 (torsin 1A interacting protein 1)
- WDR82 (WD repeat domain 82)
- ZFAND5 (zinc finger AN1-type containing 5)
- ZFP36 (ZFP36 zinc finger CCCH-type)
- ZNF358 (zinc finger protein 358)

microRNA: hsa-miR-608
